MNXR123569: cis-delta7-3-hydroxyC26:1-[acyl-carrier protein] dehydratase

Reaction: O-[S-(3R-hydroxy-7Z-hexacosenoylpantetheine)-4'-phosphoryl]-L-serine residue (MNXM11094) = O-[S-(2E,7Z-hexacosadienoylpantetheine)-4'-phosphoryl]-L-serine residue (MNXM13128) + H2O (WATER)
Mass and charge balanced.
Compounds:
- O-[S-(3R-hydroxy-7Z-hexacosenoylpantetheine)-4'-phosphoryl]-L-serine residue (MNXM11094; chebi:87858), C40H73N3O10PS*2, charge -1, SMILES [*]N[C@@H](COP(=O)([O-])OCC(C)(C)[C@@H](O)C(=O)NCCC(=O)NCCSC(=O)C[C@H](O)CCC/C=C\CCCCCCCCCCCCCCCCCC)C([*])=O
- O-[S-(2E,7Z-hexacosadienoylpantetheine)-4'-phosphoryl]-L-serine residue (MNXM13128; chebi:87859), C40H71N3O9PS*2, charge -1, SMILES [*]N[C@@H](COP(=O)([O-])OCC(C)(C)[C@@H](O)C(=O)NCCC(=O)NCCSC(=O)/C=C/CCC/C=C\CCCCCCCCCCCCCCCCCC)C([*])=O
- H2O (WATER; mnx:WATER), H2O, charge 0, SMILES [H]O[H]
EC numbers: 4.2.1.M1

The same reaction in each source database:
- MetaCyc RXN1G-420: a (3R,7Z)-3-hydroxyhexacos-7-enoyl-[acp] => a (2E,7Z)-hexacosa-2,7-dienoyl-[acp] + H2O
- ModelSEED rxn26653 (cis-delta7-3-hydroxyC26:1-[acyl-carrier protein] dehydratase; RXN1G-420.c): a cis-delta7-3-hydroxyC26:1-[acp] = H2O + a trans-delta2-cis-delta7-C26:2-[acp]
